6-O-methylnorlaudanosoline 5'-O-methyltransferase
EC 2.1.1.121
Class: Transferases > Transferring one-carbon groups > Methyltransferases
Systematic name: S-adenosyl-L-methionine:6-O-methylnorlaudanosoline 5'-O-methyltransferase

## Reaction
S-adenosyl-L-methionine + 6-O-methylnorlaudanosoline = S-adenosyl-L-homocysteine + nororientaline

## Reactions in KEGG
S-Adenosyl-L-methionine + (S)-6-O-Methylnorlaudanosoline <=> S-Adenosyl-L-homocysteine + (S)-Nororientaline (R05213)
S-Adenosyl-L-methionine + 6-O-Methylnorlaudanosoline <=> S-Adenosyl-L-homocysteine + Nororientaline + H+ (R04714)

## Substrates
S-adenosyl-L-methionine; 6-O-methylnorlaudanosoline

## Products
S-adenosyl-L-homocysteine; nororientaline

## Pathways
Isoquinoline alkaloid biosynthesis (map00950)

## Comment
Nororientaline is a precursor of the alkaloid papaverine.

## History
EC 2.1.1.121 created 1999

## References
Rueffer M et al. A Highly Specific O-Methyltransferase for Nororientaline Synthesis Isolated from  Argemone platyceras Cell Cultures. Planta Med 49:196-8 (1983) PMID:17405051
